A lipid-related gene of Danio rerio (LIPID MAPS Proteome Database).

GO function: ATP binding (IEA); protein kinase C activity (IEA); zinc ion binding (IEA)
GO process: intracellular signal transduction (IEA)
Domains: AGC-kinase, C-terminal; Diacylglycerol/phorbol-ester binding; Phox/Bem1p; Protein kinase C; Protein kinase C-like, phorbol ester/diacylglycerol-binding domain; Protein kinase domain; Protein kinase, ATP binding site; Protein kinase, C-terminal; Protein kinase-like domain; Serine/threonine-protein kinase, active site; Serine/threonine/dual specificity protein kinase, catalytic domain

The entry described above is prkci, protein kinase C, iota (Danio rerio).